Curated lipid reactions of one Rattus norvegicus enzyme (SwissLipids):

1. 7-dehydrocholesterol + NADPH + H(+) => cholesterol + NADP(+) (RHEA:23986)

Together, these records describe Dhcr7 (7-dehydrocholesterol reductase, Q9Z2Z8, 1), Rattus norvegicus.